Relations of Homo sapiens SLITRK6 in Comparative Toxicogenomics Database, through Pathway Commons
Gene-to-gene relations here were derived automatically, often by joining two papers through a shared chemical. They need not mean that one gene acts on the other.

SLITRK6 has its expression controlled by NOG [PMID 27188386].
SLITRK6 is affected by 17beta-estradiol [PMID 31614463]; 17beta-hydroxy-5alpha-androstan-3-one [PMID 29581250]; Copper [PMID 20971185]; Lactic Acid [PMID 30851411]; Licochalcone B [PMID 33647349]; N(alpha)-methyl-L-tryptophan [PMID 31054353]; aflatoxin B1 [PMID 27153756]; all-trans-retinoic acid [PMID 21934132, 23724009]; bisphenol A [PMID 29275510, 30816183, 30951980, 31601247, 32528016]; cadmium atom [PMID 24376830]; clorgyline [PMID 19691856]; dimethylarsinous acid [PMID 23876855]; dorsomorphin [PMID 27188386]; fulvestrant [PMID 31601247]; methylmercury chloride [PMID 28001369]; nickel atom [PMID 24768652, 25583101]; panobinostat [PMID 26272509, 27188386]; propanal [PMID 26079696]; silicon dioxide [PMID 25895662]; sodium arsenite [PMID 23876855, 34032870]; trichostatin A [PMID 24935251, 26272509, 27188386]; valproic acid [PMID 23179753, 24383497, 24935251, 25979313, 26272509, 27188386 and 1 more]; vorinostat [PMID 26272509, 27188386].